EC 2.7.8.32: 3-O-alpha-D-mannopyranosyl-alpha-D-mannopyranose xylosylphosphotransferase (BRENDA)

Protein in Cryptococcus neoformans: XPT1 (D0U690) (var. grubii) [Reilly 2009]
Substrates and products in Cryptococcus neoformans: the enzyme is specific for Man as an acceptor but is flexible as to the structural context of the mannosyl disaccharide [Reilly 2009]; UDP-xylose + 2-O-alpha-D-mannopyranosyl-alpha-D-mannopyranose -> UMP + 2-O-(6-O-alpha-D-xylosylphosphono-alpha-D-mannopyranosyl)-alpha-D-mannopyranose (high specificity for UDP-D-xylose. No activity with GDP-D-mannose, UDP-D-glucose, UDP-D-galactose, UDP-D-glucuronic acid or UDP-D-N-acetylglucosamine as donor) [Reilly 2009]; UDP-xylose + 3-O-alpha-D-mannopyranosyl-alpha-D-mannopyranose -> UMP + 3-O-(6-O-alpha-D-xylosylphosphono-alpha-D-mannopyranosyl)-alpha-D-mannopyranose (high specificity for UDP-D-xylose. No activity with GDP-D-mannose, UDP-D-glucose, UDP-D-galactose, UDP-D-glucuronic acid or UDP-D-N-acetylglucosamine as donor) [Reilly 2009]; UDP-xylose + 4-O-alpha-D-mannopyranosyl-alpha-D-mannopyranose -> UMP + 4-O-(6-O-alpha-D-xylosylphosphono-alpha-D-mannopyranosyl)-alpha-D-mannopyranose (high specificity for UDP-D-xylose. No activity with GDP-D-mannose, UDP-D-glucose, UDP-D-galactose, UDP-D-glucuronic acid or UDP-D-N-acetylglucosamine as donor) [Reilly 2009]; UDP-xylose + 6-O-alpha-D-mannopyranosyl-alpha-D-mannopyranose -> UMP + 6-O-(6-O-alpha-D-xylosylphosphono-alpha-D-mannopyranosyl)-alpha-D-mannopyranose (high specificity for UDP-D-xylose. No activity with GDP-D-mannose, UDP-D-glucose, UDP-D-galactose, UDP-D-glucuronic acid or UDP-D-N-acetylglucosamine as donor) [Reilly 2009]
Metals and ions in Cryptococcus neoformans: Co2+ (15% of the activity compared to Mn2+ as metal ion cofactor) [Reilly 2009]; Mg2+ (15% of the activity compared to Mn2+ as metal ion cofactor) [Reilly 2009]; Mn2+ (preferred metal ion cofactor) [Reilly 2009]; no activity in presence of Ca2+, Cu2+, Ni2+, Zn2+ or Fe2+ [Reilly 2009]
Inhibitors (-) in Cryptococcus neoformans: EDTA [Reilly 2009]
Function in Cryptococcus neoformans: malfunction (deletion of XPT1 yields a corresponding loss of the manganese-dependent xylosyltransferase product) [Reilly 2009]
Localisation in Cryptococcus neoformans: membrane (the Xpt1 sequence contains a single preducted transmembrane domain) [Reilly 2009]
Subunits in Cryptococcus neoformans: x * 99527, calculated from sequence [Reilly 2009]
Molecular weight in Cryptococcus neoformans: 99527 Da (x * 99527, calculated from sequence) [Reilly 2009]; 99530 Da (calculated from sequence) [Reilly 2009]
pH optimum in Cryptococcus neoformans: 6.5 (assay at) [Reilly 2009]
Temperature optimum in Cryptococcus neoformans: 20 °C (assay at) [Reilly 2009]
Cloning in Cryptococcus neoformans: complementation of the KN99alpha xpt1DELTA strain by episomal expression of XPT1 under the control of its native promoter (pXPT1) restores the manganese-dependent xylosyltransferase activity to wild-type levels [Reilly 2009]
Purification in Cryptococcus neoformans: affinity purification [Reilly 2009]
Names used in Cryptococcus neoformans: XPT1 [Reilly 2009]

References:
[Reilly 2009] Reilly, M.C.; Levery, S.B.; Castle, S.A.; Klutts, J.S.; Doering, T.L. A novel xylosylphosphotransferase activity discovered in Cryptococcus neoformans (2009), J. Biol. Chem., 284, 36118-36127.